Relations of Homo sapiens TAT in KEGG, through Pathway Commons
Pathway Commons derived these pairs by rule from the database's reactions. Any PMIDs belong to those reactions, and may not test the pair.

TAT catalyses a step that follows the step catalysed by AOC1; DDO; GGH; GMPR; GMPR2; KYAT3; LDHD; NFS1; NIT2; NPL; OPLAH.
TAT catalyses a step that precedes the step catalysed by AARS2; BBOX1; FARSA; GLDC; GPX6; L2HGDH; MARS1 [PMID 8188258, 16602095, 16640556, 21153519]; PLOD1; PLOD2; PLOD3; TMLHE; YARS2.